triphenyl phosphate
Gallus gallus, Comparative Toxicogenomics Database, MeSH C005445

Triphenyl phosphate metabolite results in decreased expression of mRNA:
- ACSL5, CD36, CYP3A5, CYP7B1, DIO1, HMGCR, PDK4, SLCO1A2, THRSP (PMID 25350880)

Triphenyl phosphate results in decreased expression of mRNA:
- IGF1, PDK4, THRSP (PMID 25350880)

Triphenyl phosphate results in increased expression of mRNA:
- MT4 (PMID 25350880)

Interactions in context:
- triphenyl phosphate binds to and results in increased activity of ESR1 protein (PMID 33049310)

Effects on cell and tissue processes:
- triphenyl phosphate results in increased cell death, in Embryo, Nonmammalian, Hepatocytes (PMID 25350880)
- triphenyl phosphate results in increased negative regulation of ATP biosynthetic process, in Chick Embryo, Hepatocytes, Cells, Cultured (PMID 30652482)
